Curated chemical-gene interactions, Comparative Toxicogenomics Database (part 3 of 18)
Organism: Homo sapiens

- ABCA13, ABCA3, ABCC13, ABCC9, ABRA, ACOXL, ACSL4, ACSL5, ADAM21, ADAM23, ADAMTSL1, ADCY10, ADH4, ADTRP, AFM, AGGF1, ANKRD12, ANO1, APLNR, APOH, APPL2, ARAF, ARMC3, ARMC9, ARSD, ASB1, ATL3, ATP6V1G3, BCKDHB, BCL6B, BMERB1, BMP7, BNIP3L, BPHL, BTN3A1, C16orf89, C19orf38, C1orf105, CA3, CACNA1C, CALHM5, CASQ1, CBX7, CCDC26, CCDC34, CCDC63, CCDC70, CCKAR, CCL13, CD1D, CD200R1, CD69, CDC14A, CEACAM19, CEP15, CEP19, CGN, CHD3, CHRNG, CIB4, CIDEA, CLBA1, CLDN14, CLDN19, CLEC19A, CMA1, CNGB3, COL24A1, COQ10A, CORO2A, CPEB3, CPNE4, CRH, CRISPLD2, CRYBG2, CST4, CST6, CTAG1A, CTRB1, CWH43, CXCL3, CYP2W1, DAW1, DCAF1, DDX25, DDX60L, DEGS2, DET1, DGKE, DGKI, DLG2, DNAH5, DNER, DSPP, DYNC2H1, EAF2, EDA, ELOA3P, EPHA7, EPO, EPYC, ERG, ERO1B, ESM1, ETV5, EVC2, F7, FAM124A, FAM151A, FAM204A, FAM9A, FAM9C, FANCC, FBXO46, FCRL3, FERMT3, FGFR1, FGFR3, FMNL3, FURIN, GABRG2, GFAP, GINS4, GJA1, GJB1, GLUD2, GLYR1, GNRHR2, GPR4, GRK3, GSE1, GSTA1, GSTA5, GUCA1B, GYPB, H1-0, H1-3, H2AC11, H2AC13, H2AC14, H2AC15, H2AC20, H2AC4, H2BC1, H2BC14, H4C13, H4C14, H4C2, H4C8, H4C9 (PMID 22316170)
- HAPLN2, HELB, HMGA2, HOXC8, HOXD11, HOXD12, HPCA, HS3ST5, ICOS, IFNW1, IGFALS, IL1R1, IL2, INHBC, IPO7, IRF4, IRS4, ITK, JPH1, KCNG3, KCNIP4, KCTD8, KDM8, KIAA0408, KITLG, KLC4, KLF12, KMT2A, KRT78, KRT82, KRTAP1-3, KRTAP9-9, LAMP3, LCN1, LEPR, LGALS2, LHFPL1, LHX3, LILRA2, LINC00305, LINC00472, LINC00588, LPCAT2, LRIF1, LRIG1, LRRK1, LSM14B, LSM6, LUM, LYAR, MAF, MAMDC2, MAOA, MAP6, MCC, MCF2L, MCMDC2, MEDAG, MEPE, MESP1, MGAT4C, MGAT5, MIP, MIR122, MIR591, MMP11, MOGAT2, MORN4, MSC, MTARC1, MTMR4, MUC19, MUCL3, MYLK3, MYO10, MYO7A, N4BP1, NANOG, NCF4, NEK10, NOC3L, NPVF, NRCAM, NRL, NUDT11, ODC1, OLIG3, ONECUT1, OOSP2, OPHN1, OPRPN, OR10AG1, OR10K1, OR8H3, OXCT2, P2RY4, PABPC1L2B, PADI1, PAPPA, PDE11A, PDE4D, PDGFRA, PDGFRB, PDK4, PEBP4, PGAP1, PGAP3, PHF8, PHOSPHO1, PHOX2B, PIK3IP1, PIKFYVE, PLA2G4A, PLA2G7, PNMA6A, PODN, POM121L1P, PRICKLE1, PRKCE, PRLR, PRR15L, PRRX1, PSKH1, PSPHP1, PTCHD1, PTGER4, PTPN20, PTPN22, PYGM, RAB28, RABIF, RAPGEF3, RASSF6, RAVER2, RBM23, RCC1L, RHBDL2, RNF17, RNF186, RNF32, RRN3P1, RXFP1, RYR2, SCG3, SCG5, SCML4, SCN10A, SDR42E1, SEMA3D, SEMG1 (PMID 22316170)
- SENP2, SEPTIN4, SERPINB10, SERPINC1, SH3RF2, SHISAL1, SIL1, SLC12A2, SLC13A3, SLC1A2, SLC1A3, SLC24A1, SLC24A2, SLC30A8, SLC6A9, SNRPA1, SOAT2, SORCS1, SOX21, SOX5, SPAG6, SPDL1, SPOPL, SPZ1, SRI, SRMS, SSC4D, STARD13, STK31, SULT1C2, SUN1, SYNE2, SYNE3, SYTL2, TAAR9, TAB3, TAF1A, TAS2R46, TBC1D16, TCHH, TECTA, TESK2, TESMIN, TFPI, TLR10, TMEM139, TMEM154, TMEM26, TMPRSS11A, CNOT12, TOM1L2, TRA2B, TREM1, TRIM51, TRIM7, TSBP1, TSGA10, TSPAN9, TSPYL6, TTTY14, TTYH1, TXNRD2, TYW5, USP1, USP27X, VCAM1, VCX3A, VPS50, VWA5A, WDR17, WDR19, WDR47, XG, ZDHHC11, ZFP64, ZNF195, ZNF224, ZNF267, ZNF480, ZNF521, ZNF563, ZNF568, ZNF596, ZNF665 (PMID 22316170)
- LMTK1, ABT1, ABTB2, ACOT13, ACOT2, ADNP, AGPAT3, AHCYL2, AIF1L, AJUBA, ALDH3A2, AMBRA1, ANTXR1, ANXA9, AOC3, AP2A2, APPBP2, AQP11, ARHGEF18, ARHGEF39, ARIH2, ART4, ASRGL1, ATP2A2, ATXN7L3B, AXIN2, BANP, BCL2L11, BCR, BMS1P2, BSN, BTRC, C4BPA, C6orf89, CA14, CA5A, CA5AP1, CABLES2, CCDC171, CCDC183, CCDC57, CCDC85C, CD248, CDC42EP4, CDH16, CDHR3, CECR7, CHST13, CLCN6, CNBP, COL18A1, COL4A6, COMMD7, COPZ1, MT-CYB, DANCR, DICER1-AS1, DLG3, DLX4, DNAAF5, DTNB, EFCAB14, ELL2, ELOB, EP400, ERG28, ERGIC1, ERV3-2, EXOC6B, FAAH2, FADS2, FAM120C, FAM149B1, FAM222A, FAM3B, FBRSL1, FBXO17, FBXO34, FITM2, FKBP9, FLVCR1-DT, FOXA1, FOXA2, FRMD5, FZD1, GALNT16, GATAD2A, GCAT, GGA2, GJC2, GLRX5, GLT8D1, GLUL, GM2A, GNL1, GPAM, GPR107, GREB1, GTF2I, GTSE1, H2AC6, HCFC1R1, HEPACAM, HMGB3, HNRNPUL2, HOMEZ, HOXA3, HS3ST3B1, HSBP1, HSD11B2, HSD17B7, HTT, IFT172, IGF2, IL11RA, IMPA2, ING5, IPO9, IQCE, IRS1, IRX3, ITIH1, JPT1, KDELR2, KIAA1217, KIAA1671, KIF1C, KLB, LAMC1, LCAT, LIME1, LINC00115, LINC01341, LMBRD2, PLPPR1, LRRC3, MAGEH1, MAOB, MARVELD3, MDH2, MED17, MEGF8, MEIS1, METTL25B, MFF, MGST2, MIR1915HG, MPP1, MRPL50, MTA3 (PMID 26238291)
- MTERF4, MYO1A, NBR2, MT-ND5, NDUFC2, NECTIN1, NICN1, NIPAL3, NKAPP1, NMNAT3, NOL4L, NOS1AP, NPEPPS, NSFL1C, NT5DC1, OAZ2, OGG1, OIP5-AS1, OSBPL2, PAN2, PAQR9, PCBP1-AS1, PCBP2, PCF11, PCOLCE2, PDE4A, PEMT, PIGZ, PIK3C2B, PIP4K2B, PLCXD1, PLEKHG3, PLGRKT, PPARA, PPP1CB, PRINS, PSME3IP1, PSPH, PTP4A2, PTPMT1, PURB, PXMP2, RAB40B, RAPH1, RBM17, REEP6, RHBG, RIMS3, RIN3, RMDN2, RNF145, RPRD2, RTN3, SAPCD1, SCARA3, SEC31B, SERF2, SERPINA11, SERPINB1, SIRT5, SKI, SLC13A5, SLC22A31, SLC25A23, SLC25A37, SLC25A41, SLC2A14, SLC31A1, SLC35E2A, SLC47A1, SLC6A4, SLX4, SMAD7, SMAD9, SMLR1, SMO, SMOC1, SNAI3-AS1, SNX29P1, SORD, SOWAHA, SOWAHD, SOX13, SPHK2, SPON2, SPRING1, SSUH2, ST3GAL1, STAG3L1, STAR, STOX1, SUB1, SUMF1, TBC1D8, TBX2, TCEA3, TECPR2, TF, TFF3, TIA1, TIMP3, TLE5, TMCO4, TMEM183A, TMEM248, TMEM50B, TMEM80, TMEM8B, TMT1A, TNFSF12, TNRC18, TOB1-AS1, TP53BP2, TRAPPC6A, TRIM4, TRIQK, TRPV1, TSHZ1, TSNARE1, TUBB8, UBE4B, USP30, VPS26B, WASF3, WFIKKN1, XPA, XPNPEP3, YPEL2, YY1, ZBTB5, ZCCHC14, ZCWPW1, ZFAND2B, ZFX, ZFY, ZNF438, ZNRF1, ZZEF1 (PMID 26238291)
- AADAT, ACAT2, ACSM3, ACTA1, ACTL6A, ACYP2, ADRA2C, AFAP1, AK2, AKIRIN2, AKR1D1, ALDH6A1, AMDHD1, ANGPTL8, APOC3, ARFGEF3, ARHGAP11A, ARL6IP6, ASS1, ASTN2, AURKA, BHMT, BICC1, BICRAL, BMAL1, C1orf226, C2orf68, C2orf76, C4orf46, C8A, CAMSAP3, CDH1, CDK2, CDKN2C, CDO1, CEP44, CEP70, CLIC3, CLIC4, CLYBL, COL1A1, CPOX, CPQ, CRACD, CYP51A1, DBF4, DEPDC1, DNAAF2, DPYSL2, DRC9, DSE, DTD1, DUT, EEF1A1, EEF1AKMT2, EHHADH, EIF5, ENO3, ENPP3, EOGT, EPM2A, ERLIN1, ERP27, EZH2, FABP1, ZBED8, FBN1, FBXO5, FDFT1, FDPS, FNTB, G2E3, GATA6, GCA, GET1, GLCE, GNG4, GNG7, GORAB, GPR137C, GPX8, H2AZ2, H3C2, HAL, HHEX, HK2, HMGB2, HNRNPC, HOXD1, HPR, HSPA5, IDH1, IDI1, IDI2-AS1, IFIH1, IFIT1, KDM4C, KATNIP, KBTBD7, KBTBD8, KCTD3, LIFR, LILRB1, LIPC, LNP1, LRIG3, MAGED1, MAL2, MATN3, MCM4, MCM5, MICAL2, MICU3, MIS18A, MMACHC, MNS1, MSH6, MSMO1, MTCH2, MTTP, MVD, NADK2, NASP, NEDD1, NEO1, NIN, NR1D2, NR2F2, NUDT21, NUSAP1, ODAM, OLFML1, OLFML3, P4HA1, PABPC4, PFKFB4, PGK1, PLAG1, POLE2, POLE3, PPP1R3C, PPP4R2, PSIP1, PTPN4, PXYLP1, R3HDM2, RBM3, RBM4B, RECK, RNASEH2B (PMID 21632981)
- RPL27A, RPL7AP10, RPL7AP36, RPTOR, RTKN2, SC5D, SDC2, SEC24D, SF3B1, SRSF3, SGO2, SLBP, SLC25A33, SLC25A43, SLC2A1, SLC2A10, SLC2A3P1, SLC39A7, SLC44A3, SMARCE1, SMG1, SPIDR, SQLE, SRSF2, SRSF6, STIM2, STYX, SUCLG2, SUMO1, SUMO4, SUPT16H, SYNC, TADA1, TANGO6, TBC1D8B, TIGD1, TJP2, TMA16, TMED6, TMEM170B, TMEM178A, TMEM231, TMEM45A, TOX3, TRMT61B, TTC12, TUBA1A, UGT2A3, UNG, VCAN, VWA8, WDPCP, WEE1, WWC1, XBP1, ZCCHC7, ZFAND3, ZNF138, ZNF165, ZNF362, ZNF395, ZNF605, ZNF620 (PMID 21632981)
- ACSM2A, ACSM2B, ACVR1C, ADGRV1, AGMO, AGXT2, AHNAK, AK7, ALDH3B1, ARHGEF10, ATP6V1B1, BCAS1, BPIFB1, C1orf216, C2orf72, CCDC30, DNAH12, DRC7, DSCAML1, ESRRB, EXD3, HIF3A, IFT43, KAZALD1, KIF26B, KIRREL2, KNG1, LGSN, LMF1, MAB21L4, MAPT, MMAB, MROH8, MUSTN1, MVK, MYH7, NEK11, NFE2, OCA2, OSBP2, OTC, P3H2, PARD3B, PRKCQ, RASA4, RBP2, RHBDL3, ROR1, RRP7BP, SDK1, SLC6A12, SLIT2, SMTNL2, SORCS2, ST8SIA5, TJP3, TMPRSS6, TPPP3, ULK4, UROC1 (PMID 21871943)
- AMHR2, BAD, BCL2A1, BTF3, C5AR1, CCL16, CCR6, CKS1B, CREB1, CXCL2, CXCR2, DFFB, DNASE2, EDNRA, EPHA3, EPHB3, FLT3, FN1, HLTF, IFI6, IFNAR1, IGHM, IL10, IL3RA, IL9, ITGAL, KLF11, LTB, MADD, MST1, NFKBIE, NFYB, NHERF2, NME3, OPRK1, PLD1, POU2AF1, PSMB6, PTAFR, PTX3, RARG, RPL7A, RUNX1T1, ZFYVE9, SREBF1, STAT2, TFDP1, TNFRSF1A, TP53, UBE2I, UQCRFS1, VIM (PMID 18247414)
- AFF3, ANXA1, ASXL2, BATF3, BMP8A, C1orf162, C9orf72, CCL3, CCL3L3, CCL4L2, CD200, COL6A3, DHRS9, DPP4, ENPP1, EPAS1, EVA1C, GAS2L2, GLP1R, GPR174, GZMK, HMBOX1, IFI44, IFI44L, IFIT2, IFIT3, IL7R, IRF8, KCNQ5, LRRC32, LYST, MCPH1, MX1, NMI, OASL, OSM, PARP12, PARP9, PRG4, PLAAT4, RGS9, RIGI, SAMD3, SAT1, SATB1, SELL, SLC26A4, THY1, TIGIT, TSPAN18 (PMID 30453624)
- ADSS1, ALDH3B2, ALPG, ALPP, C3, CDKN1C, CIMAP1C, COL11A1, DNAJC12, EDN2, ENTREP1, FLRT3, GPR15LG, HLA-DOB, ID4, IGFBP2, IGFBP3, KRT4, LRG1, MFAP5, MMP20, MMP7, MUC1, NNMT, NPNT, NPR3, PCDHA6, PDE4B, PNMT, PPP1R16B, PSCA, PXDN, RGS2, RRAD, SAA1, SMAD6, TG, TGFB2, TGM1, TLL1, VTCN1, VWA5B2, ZBTB16, ZNF843 (PMID 35870112)
- ACSS2, BAAT, CCBE1, CCDC80, DIO2, ETS2, FDPSP2, FGB, FGL1, FST, GPRIN3, GTF2A1L, HGD, INSL4, ITGB6, JAG1, LBH, MGAM, MYOCD, NAA11, NPTX1, NR4A1, NTRK3, OAS1, P4HA3, PALMD, PDE3A, PGM2L1, SLC45A4, SLC7A7, TGM2, TM4SF20, TM4SF4, TNFAIP6, TSTD1 (PMID 22178795)
- CLDN4, DSC2, DSC3, DSG2, DSG3, DSP, F11R, GJB3, GJC1, ITGB1, JUP, KRT18, KRT6A, MAPK3, NECTIN4, PIK3CA, PKP1, PRKCZ, PTPN14, NECTIN1, PXN, SRC, TUBB6, YES1, YWHAG (PMID 31255691)
- C1orf116, CENPK, CHEK1, CKAP2L, DDIAS, E2F7, ELOVL7, ERCC6L, FEN1, KCNN2, NCAPG, PCNA, PGAM1, RFC3, RFC4, RFC5, RMI2, RTN4, SGO1, SMC2, STIL, TM4SF1, TMPRSS2, ZWILCH (PMID 21802500)
- BIRC3, BUB1, BUB1B, CCNA2, CCNB1, CDC25C, CDC34, CDC45, CDC6, CDKN3, CENPF, MCM2, MCM6, MCM7, MCM8, MYT1, NEK2, TTK (PMID 16120219)
- ADGRG2, CCL27, CCNA1, CITED2, CNOT4, CTSD, CYP21A1, EFNA1, FOXD3, HNRNPA0, HS3ST3A1, INSR, LCP2, LMOD1, MMP13, PRR4, SEC14L2 (PMID 17879257)
- ACAA2, ACOX1, CPS1, ERBB2, FASN, FGA, H2AC16, H3C4, HDAC1, HMGCR, HMGCS1, HMGCS2, PEBP1, PRKCA, SLC22A3, UGT2B11 (PMID 16269432)
- ASPG, CDH23, FREM2, HJURP, HOTAIR, KATNAL2, KCNQ1, MYRIP, OLFM1, PACRG, PRKN, RTP4, SLC25A48, SLC27A6, SLC2A4, SYT2 (PMID 31555880)
- C19orf48P, CAT, EEF1D, ERGIC3, FRA10AC1, HIRA, KEAP1, RNF130, RNF146, SART1, SNRK, SRSF4, SUSD4, TCF7, WDR6, ZAP70 (PMID 20498004)
- GBA1, LAMP2, PRKN, PARK7, PSMC4, SEPTIN5, SNCA, SYNJ1, UBA1, UBE2L3, UBE2L6, WDR45 (PMID 34332006)
- ADCYAP1, DNMT3B, EN1, GATA2, HOXA11, HS3ST2, HTR1B, NRROS, PRDM12, SALL1, SPHKAP (PMID 27901495)
- ACTBP2, DCX, DLL4, KCNJ6, NR4A2, NR4A3, RASD1, ST6GAL2, STC1, TPM3P6 (PMID 38036013)
- GSC, MEOX1, MMP2, MSX1, PAX6, SNAI1, SOX2, TBXT, ZEB1, ZEB2 (PMID 30659931)
- MIR1246, MIR130A, MIR1469, MIR1915, MIR200C, MIR320A, MIR374B, MIR638 (PMID 22048643)
- FGG, GSTA2, NUDT3, OAT, PDZK1, SCAMP1 (PMID 18061397)
- AFF4, FERMT1, KAT2B, RASGRP1, ZNF350 (PMID 21714911)
- ALDH8A1, DGAT2, HP, NR1H4, SERPINA7 (PMID 19737606)
- AHRR, ARNT (PMID 21256954)
- BCL2, BRCA1 (PMID 11782367)
- ESR1, NR2E3 (PMID 26149760)
- GPX1, MDM2 (PMID 30562542)
- GRIA1, GRIA2 (PMID 28412278)
- H3C12, MSH5 (PMID 25690898)
- NRF1, TFAM (PMID 22865514)
- PDCD4, TPD52 (PMID 21873647)
- ACSL3 (PMID 19221603)
- ACTA2 (PMID 22581694)
- AKR1C1 (PMID 16545412)
- AKR1C3 (PMID 30439556)
- APOA1 (PMID 22727790)
- AR (PMID 15041469)
- CA9 (PMID 20228066)
- CCNE1 (PMID 19027820)
- CX3CL1 (PMID 28351761)
- CXCL8 (PMID 23724284)
- EGR1 (PMID 15808406)
- GSTM1 (PMID 17253728)
- IFNG (PMID 22562770)
- MET (PMID 20889680)
- MIR27B (PMID 31515600)
- MTF1 (PMID 35641671)
- NPC1 (PMID 19131362)
- SNAI2 (PMID 27221058)
- SOCS3 (PMID 32062438)
- SOD1 (PMID 23892563)
- SULT1A1 (PMID 29549414)
- XPC (PMID 30020114)
- ZNF628 (PMID 24356939)

The compound results in increased methylation of promoter:
- A2M, A4GNT, AADACP1, AAR2, AARS2, AATF, ABCA10, ABCA15P, ABCA2, ABCA5, ABCA6, ABCB10, ABCB11, ABCB4, ABCB6, ABCC2, ABCC3, ABCC4, ABCC9, ABCF2, ABCF3, ABHD14B, ABHD16B, ABHD6, ABI1, ABI3, ABL2, ABLIM1, ABLIM2, ABO, ABTB2, ACAA1, ACADS, ACBD5, ACCSL, ACE, ACHE, ACKR2, ACMSD, ACOT7, ACOT8, ACSBG2, ACSM1, ACSM6, ACSS1, ACSS2, ACSS3, ACTA1, ACTL6B, ACTL7B, ACTL9, ACVR1, ACVR1C, ACY3, ACYP1, ADAM21, ADAM23, ADAM29, ADAM30, ADAMTS1, ADAMTS14, ADAMTS17, ADAMTS9, ADAMTSL3, ADCY2, ADCY5, ADCYAP1, ADD2, ADD3, ADGRD2, ADGRF5, ADGRG7, ADH1B, ADH6, ADIPOQ, ADIPOR1, ADNP, ADORA1, ADORA2A-AS1, ADORA2B, ADRA2A, ADRA2C, AGAP6, AGBL3, AGO4, AGPAT3, AGTR1, AHCY, AICDA, AIF1L, CRYBG1, CRYBG2, AJM1, AKIRIN2, AKNA, AKR1B10, AKR1B15, AKR1C8, AKT1, ALAD, ALAS2, ALDH18A1, ALDH1A1, ALDH1A2, ALDH3A1, ALDH3A2, ALDOA, ALDOB, ALDOC, ALG13, ALG9, ALK, ALOX12B, ALOX12P2, ALOX5, ALOX5AP, ALPI, ALPL, ALPG, ALX3, AMBN, AMBP, AMDHD2, AMFR, AMMECR1, AMN, AMPD2, AMTN, ANAPC15, ANGPTL2, ANK3, ANKDD1A, ANKMY1, ANKRD19P, ANKRD20A8P, ANKRD20A9P, ANKRD33B, ANKRD34B, ANKRD36, ANKRD45, ANKRD52, ANKS1B, ANO2, ANO3, ANP32AP1, ANP32D, ANTXR1, ANTXRL, ANXA1, AOPEP (PMID 27901495)
- AP2S1, AP5S1, APBB1IP, APC2, APLP1, APMAP, APOB, APOC1, APOE, APOF, APPL2, APRT, AQP7P1, AQP8, AQP9, ARB2A, ARFGAP3, ARHGAP15, ARHGAP17, ARHGAP25, ARHGAP27P2, ARHGAP39, ARHGEF33, ARHGEF35, ARHGEF4, ARID1B, ARID3A, ARID3C, ARL4A, ARL6IP4, ARL8B, ARMC2, ARMC3, ARMC5, ARMCX6, ARMH4, ARNT, ARRDC1, ARRDC2, ARSD, ARSG, ART3, ASAP3, ASB1, ASB11, ASCL1, ASH1L-AS1, ASPA, ASPG, ASPH, ASXL1, ASXL3, ATG16L2, ATG5, ATN1, ATOH7, ATOX1, ATP10B, ATP11C, ATP13A2, ATP13A4, ATP1A2, ATP1A3, ATP1A4, ATP1B2, ATP2A3, ATP4A, ATP5MC2, ATP5MG, ATP5PO, ATP6AP1L, ATP6V0A2, ATP6V0D1, ATP6V1C2, ATP8B1, ATRIP, ATXN3, ATXN3L, ATXN7L1, AURKAIP1, AURKC, AUTS2, AVPI1, AWAT1, AWAT2, AZIN2, AZU1, B2M, B3GALNT1, B3GALT4, B3GALT5, B3GALT5-AS1, B4GALNT2, B4GALNT3, B4GALT2, B4GALT4, B4GALT7, BAHCC1, BAHD1, BAIAP2L2, BAIAP3, BANK1, BARHL1, BARX2, BATF3, BBLN, BCDIN3D, BCL11B, BCL2, BCL2A1, BCL7C, BCORL1, BDH2, BEAN1, BEGAIN, BEST1, BET1P1, BEX3, BFSP2, BHLHA15, BHMT, BICD1, BIK, BLK, BLMH, BMP1, BMP4, BMP6, BMP8A, BMPER, BNC2, BOK, BOLL, BORCS6, BORCS7, BPI, BPIFA2, BPIFA3, BPIFB6, BRAT1, BRD1, BRDT, BRI3BP, BRINP2, PTK6, BSN, BSX, BTBD2, BTBD3, BTBD6 (PMID 27901495)
- BTBD9, BTC, BTF3P11, BTG2, BTLA, C10orf120, C10orf88, C11orf42, C11orf68, C11orf87, C11orf96, LYLDT1, C12orf57, C12orf71, C14orf132, C16orf54, C17orf58, C17orf67, C18orf32, C19orf12, C19orf48P, C1D, C1orf185, C1orf216, C1orf226, C1orf35, C1orf54, C1orf74, C1orf87, C1orf94, C1QL4, C1QTNF2, C1QTNF3, C1QTNF7, C1R, C1RL, C20orf96, C22orf15, C22orf23, C2CD2, C2CD4C, C2orf68, C2orf72, C2orf78, C3AR1, C3orf22, C3orf49, C3orf62, C3orf70, C4orf36, C5orf15, C5orf46, C5orf47, C5orf52, C6orf89, C7, C7orf33, C7orf57, C8B, C8orf34, C8orf76, C9, C9orf152, C9orf50, CA1, CA13, CA7, CA8, CACHD1, CACNA1A, CACNA1B, CACNA1C, CACNA1G, CACNA1S, CACNA2D3, CACNB2, CACNG2, CACNG3, CACUL1, CACYBP, CADM2, CADPS2, CALB1, CALML3, CALML5, CALN1, CALY, CAMK1, CAMK2A, CAMK2B, CANT1, CAP2, CAPN11, CAPN12, CAPN13, CAPN14, CAPN2, CAPN3, CAPN5, CAPZA3, CAPZB, CARD18, CARMIL3, CASC15, CASC8, CASKIN1, CASP1, CASP12, CASP3, CASP8, CASTOR2, CATSPERB, CATSPERE, CAV1, CAVIN2, CBARP, CBLN1, CBS, CBX2, CBX8, CC2D2A, CCDC116, CCDC126, ITPRID1, CCDC134, CCDC14, CCDC141, CCDC144A, CCDC144BP, CCDC144CP, CCDC144NL, CCDC150, CCDC166, CCDC170, CCDC177, CCDC178, CCDC181, CCDC184, CCDC185, CCDC190, CCDC198, CCDC22, CCDC3, CCDC30, CCDC33, CCDC50, CCDC59, CCDC78, CCDC80, CCDC81 (PMID 27901495)
- CCDC85A, CCDC85B, CCDC87, CCDC89, CCKBR, CCL1, CCL13, CCL14, CCL15-CCL14, CCL18, CCL21, CCL26, CCL3, CCL4L1, CCL8, CCM2L, CCNE1, CCR2, CCR3, CCR4, CCR7, CCR8, CCSER2, CCT3, CCT4, CCT6A, CCZ1, CD109, CD151, CD177, CD180, CD2, CD207, CD244, CD248, CD28, CD300A, CD300E, CD3E, CD40, CD48, CD55, CD58, CD59, CD6, CD63, CD68, CD69, CD80, CD86, CD96, CDC23, CDC25A, CDC25C, CDC42EP5, CDC73, CDCP2, CDH13, CDH15, CDH17, CDH20, CDH23, CDH26, CDH3, CDH4, CDH5, CDHR1, CDIP1, CDK4, CDK5R1, CDK5R2, CDKL2, XTBD1, CDPF1, CDYL2, CEACAM1, CEACAM18, CEACAM6, CEACAM8, CEBPB, CEBPG, HDHD5, CELP, CEMP1, CEND1, CENPH, CENPI, CENPV, CEP131, CEP15, CEP78, CEP85L, CERKL, CERS1, CERS4, CES1P1, CES5A, CFAP144, CFAP20DC, CFAP263, CFAP300, CFAP36, CFAP43, CFAP44, CFAP57, CFAP58, CFAP95, CFD, CFI, CFLAR, CGB2, CHAC1, CHADL, CHAF1B, CHCT1, CHD5, CHDH, CHI3L1, CHL1, CHLSN, CHML, CHMP6, RHOV, CHPF, CHPT1, CHRNA1, CHRNA10, CHRNA7, CHRNB3, CHST11, CHST12, CHST13, CHST14, CHST2, CHST5, CHST6, CIBAR2, CIDEA, CIMAP1C, CIMIP1, CIMIP2C, CIRBP, CIRBP-AS1, CIROZ, CKAP4, CKB, CKLF, CLCN1, CLCN7, CLDN10 (PMID 27901495)
- CLDN11, CLDN17, CLEC12A, CLEC19A, CLEC1A, CLEC2L, CLEC3B, CLEC4D, CLIC1, CLIC5, CLLU1-AS1, CLN6, CLPSL2, CLSTN2, CLUL1, CLVS2, CMBL, CMC1, CMPK1, CMPK2, CMTM2, CMTM3, CMTR1, CNGA1, CNGA4, CNIH2, CNIH3, CNKSR3, CNNM4, CNOT6, CNPY1, CNR1, CNTLN, CNTN1, CNTNAP2, COASY, COBL, COG1, COIL, COL11A2, COL12A1, COL14A1, COL16A1, COL1A1, COL3A1, COL6A6, COMMD2, COMMD9, COMT, COPB1, COQ3, CORO6, COX14, COX15, COX18, COX7B, COX7B2, COXFA4L2, CPAMD8, CPB2, CPLANE1, CPLX1, CPLX3, CPLX4, CPN2, CPNE4, CPNE5, CPNE9, CPSF4L, CPSF6, CPT1C, CPXM1, CPZ, CRABP2, CRBN, CREB5, CREG1, CRHBP, CRIM1, CRK, CRMP1, CRSP8P, CRTAC1, CRTAM, CRY1, CRYAB, CRYBB1, CRYBB2, CRYGB, CRYGN, CRYM, CSF2RB, CSGALNACT2, CSMD2, CSMD3, CSNK1A1L, CSNK1D, CSNK1G1, CSNK1G2, CSPG4, CSPP1, CSRP3, CST1, CST13P, CST2, CST7, CST8, CST9, CST9L, CT45A1, CT45A6, CT55, CT83, CTAGE11P, CTBS, CTCFL, CTDSP1, CTDSP2, CTLA4, CTNND2, CTRB1, CTRB2, CTSE, CTSF, CTSG, CTSH, CTSL, CTSZ, CTTNBP2, CTU1, CTXN2, CUL7, CUX2, CWF19L2, CWH43, CX3CL1, CXADRP2, CXADRP3, CXCL13, CXCL14, CXCL5, CXCR4, CYB5R1, CYB5R2, CYC1, CYGB, CYP11B1, CYP1B1, CYP20A1, CYP21A2 (PMID 27901495)
- CYP24A1, CYP26C1, CYP27B1, CYP2A13, CYP2A7, CYP2B6, CYP2F1, CYP39A1, CYP3A4, CYP4A22, CYP4F22, CYP4F29P, CYP4F35P, CYP8B1, CYS1, CYSLTR2, CYTH3, CYYR1, D2HGDH, DAB1, DAB2IP, DACH1, DACT1, DAGLB, DAND5, DAOA, DAP, DAPK1, DAPL1, ACKR1, DARS1, DAZL, DBF4, DBH, DBX1, DCAF13P3, DCAF4L2, DCAF7, DCBLD1, DCDC2, DCHS1, ECI1, DCLK2, DCP1B, DCTPP1, DDO, DDOST, DDRGK1, DDX1, DDX11L2, DDX4, DDX50, DDX59, DEF8, DEFA6, DEFB104A, DEFB106B, DEFB125, DEFB128, DEFB135, DEGS2, DELEC1, DENND2A, DENND5A, DENND5B, DENND6A, DEPDC5, DEPP1, DERL3, DEUP1, DGAT2, DGCR2, DGKK, DHRS11, DHRS12, DHRS4L1, DHRS4L2, DHRS7B, DHX15, DHX36, DHX37, DHX58, DIO2, DIO3, DIRAS1, DIRAS2, DISP2, DKC1, DKK2, DLC1, DLEC1, DLEU7, DLG4, DLGAP5, DLK2, DLL1, DMAC2, DMBT1, DMBT1L1, DMRT1, DMWD, DNA2, DNAAF11, DNAH10, DNAH8, DNAJB13, DNAJB14, DNAJC11, DNAJC30, DNAJC5B, DNAJC6, DNASE1L1, DNASE1L2, DND1, DNHD1, DNM2, DNMT1, DNMT3A, DNPH1, DNTT, DNTTIP2, DOC2B, DOCK2, DOCK5, DOK6, DOLPP1, DPAGT1, DPP10, DPP9, DPRX, DPYS, DRC12, DRC2, DRC4, DRC5, DRD1, DRD4, DRD5, DRGX, DSC1, DSCR10, DSCR9, DSPP, DSTN, DTD2, DTHD1, DTNBP1, DTX1, DTX2P1-UPK3BP1-PMS2P11, DTX3 (PMID 27901495)
- DTYMK, DUS1L, DUSP4, DYNC1H1, DYNC1LI2, DYNC2H1, DYNC2LI1, DYNLRB1, DYNLT3, DYNLT4, DYRK4, E2F1, E2F4, E2F5, EAPP, EBF1, EBF3, EBF4, ECEL1P2, ECH1, ECHDC3, ECM1, ECRG4, ECSCR, EDAR, EDNRA, EDRF1, EEF1A1, EEF1A2, EEF1B2, EEF1D, EEF2KMT, EEIG1, EEPD1, EFCAB10, EFCAB6, EFCC1, EFEMP1, EFHC1, EFHD1, EFNA3, EFNA4, EFR3B, EGF, EGFL7, EGLN1, EGLN2, EGLN3, EGR2, EHBP1, EHD2, EHD3, EID2, EID2B, EIF1B, EIF3F, EIF3I, EIF3IP1, EIF3J, EIF4E3, EIF4EBP3, EIF4H, EIF5, EIF5AL1, ELAC2, ELAVL2, ELF1, ELFN2, ELK1, ELL, ELMOD1, ELOA2, ELOA3P, EMD, EMID1, EMP2, ADGRE3, EMX1, EN1, ENO2, ENOX1, ENPP1, ENPP4, ENPP5, ENSA, ENTREP3, EOLA1-DT, EOLA2, EOLA2-DT, EOMES, EPB41L4B, EPB42, EPHA6, EPHA8, EPHB3, EPHB4, EPHX2, EPPK1, EQTN, ERBB2, ERC2, ERF, ERICH5, ERICH6B, ERMAP, ERN2, ERP27, ESM1, ESPL1, ESPN, ESPNP, ETFA, ETFBKMT, ETHE1, ETNPPL, ETS1, ETV1, ETV5, EVX2, EXOC1L, EXOSC9, EXT1, EYA1, F11, F2, F2R, F2RL2, FAAP20, FABP5, FABP6, FADS6, FAHD2B, OTULINL, PHETA1, FAM110A, FAM111B, TCAF2, FAM120B, FAM120C, FAM124B, NIBAN2, FAM131A, FAM131C, C1QTNF12, FAM133A, FAM133CP, TIMCC, FAM149A, ALKAL2, FAM163B (PMID 27901495)
- ABRAXAS1, FAM180B, FAM181B, FAM187B, GASK1B, FAM209B, FAM20A, FAM216B, FAM221A, FAM222A, FAM237A, FAM238B, FAM238C, CALHM6, FAM27E5, FAM32A, FAM43A, FAM43B, TENT5A, TENT5C, CYRIA, FAM50B, FAM53A, NXPE1, SINHCAF, RIPOR1, RIPOR3, FAM66B, FAM66C, FAM74A3, FAM78A, FAM81A, SACK1E, FAM86B2, FAM86B3P, FAM86FP, FANCB, FANCE, FANCF, FAR2, FARP1, FARP2, FAT2, FAT3, FBL, FBLN2, FBXL22, FBXL7, FBXO17, FBXO21, FBXO22, FBXO32, FBXO39, FBXO4, FBXO6, FBXW10, FBXW8, FBXW9, FCAMR, FCGR3A, FCRL4, FDX1, FDXACB1, FER1L6, FETUB, FEV, FEZF1, FGA, FGF10, FGF12, FGF18, FGF19, FGF22, FGF3, FGF6, FGF8, FGF9, FGFBP1, FGFR1, FGFR2, FGFR3, FGFRL1, FGG, FGL1, FHIT, FIGNL1, FIGNL2, FIS1, FITM1, FITM2, FKBP1B, FKBP5, FKBP9P1, FLACC1, FLG, FLG2, FLI1, FLNB, FLRT3, FLT3, FLT4, FLVCR1-DT, FLYWCH1, FMNL1, FMO1, FMO3, FMOD, FN3K, FNDC1, FOLR1, FOLR3, FOXA3, FOXB1, FOXC1, FOXD1, FOXD3, FOXE1, FOXF1, FOXF2, FOXI3, FOXL2, FOXN2, FOXO4, FOXP4, FPR2, FRAS1, FRMD7, FRMD8, FRMPD2, FRY, FSD1L, FSD2, FSIP1, FSTL4, FTLP10, FUNDC1, FUOM, FUS, FUT4, FUT9, FZD10, FZD8, G0S2, G3BP1, GAB1, GAB2, GAB4, GABARAP, GABBR1, GABBR2 (PMID 27901495)
- GABRA2, GABRA6, GABRG2, GABRR3, GAD1, GAL, GAL3ST3, GAL3ST4, GALC, GALNT10, GALNT11, GALNT12, GALNT13, GALNT16, GALNT8, GALNT9, GAPDHS, GARIN1A, GARIN4, GARS1, GAS2L1, GAS7, GAST, GATA3-AS1, GATD3, GBA1LP, GBA3, GBE1, GBP3, GBX1, GBX2, GCFC2, GCLC, GCM1, GCM2, GCNT4, GCNT7, GDA, GDAP1, GDAP1L1, GDF6, GDPD5, GET4, GFAP, GFI1B, GFRA2, GFRAL, GGCT, GGTLC1, GHITM, GHR, GIMAP4, GIMAP8, GIPC2, GIPC3, GJA3, GJA4, GJA8, GJB4, GJB6, GJC2, GJC3, GK2, GK5, GLA, GLB1L3, GLIDR, GLIS3, GLP1R, GLRX, GLRX2, GLS2, GLTP, GLTPD2, GLUD2, GLYAT, GLYATL2, GMIP, GNA13, GNA14, GNAL, GNAO1, GNAQ, GNAS, GNAS-AS1, GNAT2, GNB1, GNB4, GNG11, GNG7, GNG8, GNPDA2, GOLGA2P6, GOLGA3, GOLT1A, GON4L, GPAM, GPANK1, GPC3, GPHA2, GPHN, GPI, GPM6A, GPM6B, GPR12, GPR137, GPR141, GPR149, GPR15, GPR152, GPR153, GPR20, GPR31, GPR83, GPHRA, GPRIN2, GPS2, GPSM1, GPX3, GPX6, GRAMD2A, GRAMD4, GRB10, GRB14, GREM2, GRIA1, GRIA2, GRID1, GRIK1, GRIK2, GRIK3, GRIN1, GRIN2A, GRIN2C, GRIN3A, GRK7, GRM1, GRM2, GRM3, GRM5, GRM8, GSR, GSTA1, GSTA2, GSTT4, GTF2A2, GTF2B, GTF3A, GTF3C5, GUCA1C (PMID 27901495)
- GUCY1A2, GUCY1B1, GUCY2C, GUCY2F, GUSBP4, GUSBP5, GZMH, H1-7, H2AZ2, H2AX, H2BC18, H3P44, H4C16, H4C8, HAAO, HABP4, HACE1, HAND1, HAO2, HAP1, HBQ1, HCG22, HCG4, HCG4B, HCN1, HCN2, HDAC10, HDAC4, HDAC5, HDAC6, HDGFL1, HDHD2, HEATR3, HEATR4, HEATR6, HEATR9, HERPUD1, HES2, HES5, HES6, HES7, HEXIM1, HEYL, HFM1, HHATL, HHIPL1, HHIPL2, HIBADH, HILPDA, HIRIP3, H2AC13, HK2, HLA-B, HLA-C, HLA-DMB, HLA-DPB2, HLA-E, HLA-G, HLA-L, HLF, HLX, HMCES, HMCN1, HMGB3P1, HMGCL, HMHB1, NSG2, HMSD, HNF1B, HNRNPA0, HNRNPAB, HNRNPCL2, HNRNPU, HOATZ, HOPX, HOXA11, HOXA3, HOXA6, HOXB7, HOXC8, HP1BP3, HPCAL4, HPD, HPDL, HPF1, HPGD, HPGDS, HPS1, HPS4, HPSE, HPVC1, HPX, HR, HRG, HRH3, HRK, HRNR, HS1BP3, HS3ST4, HS3ST6, HS6ST3, HSD11B1, HSD3B1, HSD3B2, HSD3B7, HSD52, HSDL1, HSP90AB1, HSPA12B, HSPA1A, HSPA6, HSPA7, HSPA9, HSPB3, HSPB6, HSPBP1, HTATIP2, HTR1B, HTR2A, HTR2B, HTR5A, HTR6, HUNK, HVCN1, HYAL1, IAH1, ICA1L, ICMT, ICOS, ID3, ID4, IDNK, IDO1, IER5L, IFI27, IFI30, IFI44L, IFIT1, IFIT1B, IFITM4P, IFNA14, IFNAR2, IFNLR1, IFT46, IFT81, IGF2BP1, IGF2R, IGFBP1, IGFBP2, IGFBP4 (PMID 27901495)
- IGFN1, IGLON5, IGSF10, IGSF5, IHH, IHO1, IKZF3, IL16, IL17A, IL17B, IL18R1, IL38, IL1R2, IL21, IL23R, IL25, IL27, IL2RA, IL3, IL36B, IL36G, IL37, IL4, IL5, IL6, IL9, ILKAP, IMPACT, INA, INAFM1, INHBC, INHBE, INMT, INO80, INO80B, INO80C, INPP5D, INPP5E, INPP5F, INSC, INSL6, INSM1, INSYN2A, INSYN2B, INTS1, INTS3, IPO5, IPO9, IQCF2, IQCJ, IQGAP3, IQSEC3, IRAG1, IRAK1, IRAK2, IRAK3, IRF7, IRF8, IRGC, IRS1, IRS2, IRX6, ISG20, ISL2, ISM1, ITGA11, ITGA3, ITGA8, ITGAD, ITGAV, ITGB3, ITGB7, ITGBL1, ITIH2, ITK, ITLN2, IZUMO1, JAG2, JAKMIP1, JAKMIP2, JHY, KDM8, JMJD7, JOSD2, JPH4, JPT1, JUNB, ANOS1, KANK2, KANSL3, KAT8, KATNAL1, KATNAL2, KATNB1, KATNBL1, KBTBD7, KCNA1, KCNA10, KCNA2, KCNAB1, KCNB1, KCNB2, KCNC1, KCNC2, KCNC3, KCNC4, KCND3, KCNE1, KCNE2, KCNG1, KCNG4, KCNH2, KCNH3, KCNH7, KCNH8, KCNIP2, KCNIP4-IT1, KCNJ12, KCNJ15, KCNJ2, KCNJ5, KCNJ6, KCNJ8, KCNK17, KCNK18, KCNK3, KCNN2, KCNQ3, KCNS1, KCNS2, KCNT1, KCNV1, KCTD13, KCTD14, KCTD5, KCTD8, KDM1A, KEL, KGD4, KHDC3L, KHDRBS2, KHSRP, KIAA0087, KIAA0319L, KIAA1549L, KIAA1586, KIAA1755, KIF11, KIF12, KIF16B (PMID 27901495)
- KIF1A, KIF21A, KIF22, KIF26B, KIF2A, KIF4A, KIF5B, KIRREL3, KIZ, KL, KLF1, KLF11, KLHDC8A, KLHL25, KLHL3, KLHL32, KLHL33, KLHL42, KLK7, KLKP1, KNDC1, KPLCE, KPNA2, KPNA5, KRABD3, KRT1, KRT12, KRT16, KRT20, KRT28, KRT3, KRT31, KRT32, KRT33A, KRT33B, KRT34, KRT35, KRT37, KRT38, KRT39, KRT4, KRT40, KRT6C, KRT71, KRT72, KRT73, KRT74, KRT75, KRT76, KRT77, KRT83, KRT84, KRT8P41, KRT9, KRTAP10-11, KRTAP10-2, KRTAP10-3, KRTAP10-7, KRTAP12-2, KRTAP12-3, KRTAP17-1, KRTAP2-2, KRTAP25-1, KRTAP3-3, KRTAP4-1, KRTAP4-4, KRTAP4-5, KRTAP9-3, KRTAP9-8, L1CAM, L3MBTL4, LAG3, LALBA, LAMA1, LAMC3, LAMP1, LAMP2, LAMP3, LAPTM4B, LAPTM5, LARGE1, LARP6, CERS6, LAT2, LBH, LBR, LBX1, LBX1-AS1, LBX2-AS1, LCE1A, LCE1B, LCE1C, LCE1D, LCE1E, LCE2B, LCE2C, LCE2D, LCE3A, LCE4A, LCE5A, LCE6A, LCLAT1, LCMT1, LCN8, LCP2, LDHA, LDLRAD3, LEAP2, LEKR1, LELP1, LEMD1, LEMD2, LETM1, LETMD1, LGALS14, LGALS3BP, LGALS4, LGALS7, LGR5, LHCGR, LHFPL1, LHFPL5, LHFPL7, LHPP, LHX1, LHX2, LHX3, LIMCH1, LIMD1, LIMD2, LIMK1, LIMS2, LIN9, LINC00029, LINC00114, LINC00160, LINC00174, LINC00189, LINC00200, LINC00239, LINC00261, LINC00303, LINC00304, LINC00314, LINC00323, LINC00475, LINC00606, LINC00620, LINC00628, LINC00636 (PMID 27901495)
- LINC00671, LINC00698, LINC00887, LINC00922, LINC00928, LINC00957, LINC00964, LINC01011, LINC01096, LINC01119, LINC01124, LINC01226, LINC01300, LINC01341, LINC01366, LINC01565, LINC01845, LINC02035, LINC02347, LINC02381, LINC02591, LINC02610, LINC02875, LINC02877, LINC02880, LINC02902, LINC02910, LINC02913, LINC02914, LINC03040, LINC03042, LIPC, LIPF, LIPI, LIPJ, LIPN, LIPT1, SOFU1, LMAN1L, LMAN2, LMF1, LMNA, LMOD2, LMTK2, LMTK3, LONRF1, LORICRIN, LOXL2, LOXL3, LPA, LPAR3, LPCAT2, ADGRL2, ADGRL3, LPIN2, LPO, PLPPR1, LRAT, LRCH3, LRFN2, LRMDA, LRP3, LRRC10, LRRC2, LRRC20, LRRC24, LRRC30, LRRC31, LRRC32, LRRC37BP1, LRRC4B, LRRC55, LRRC56, LRRC74A, LRRC74B, LRRC75B, LRRC8B, LRRC8E, LRRD1, LRRK1, LSM3, LSM6, LSMEM1, LST1, LTB, LTBR, LURAP1, LVRN, LY6G5B, LY6G6D, LYPD2, LYPD5, LYPLA1, LYPLA2, LYRM1, LYSMD2, LYSMD4, LZTFL1, LZTS1, MADD, MAEL, MAFB, MAFF, MAFG, MAFK, MAGEB1, MAGEB2, MAGEF1, MAK16, MAL, MAML2, MAN1A1, MANSC4, MAP1LC3A, MAP1S, MAP2K1, MAP2K4, MAP2K4P1, MAP2K7, MAP3K19, MAP3K7, MAP3K7CL, MAP6, MAP6D1, MAPDA, MAPK1, MAPK10, MAPK15, MAPK3, MAPK8IP1, MAPK8IP3, MAPK9, MARCHF3, MARCKS, MAS1L, MASP1, MASP2, MAST1, MATCAP1, MATN1, MATR3, MB, MBD2, MBD3L1, MBD6, MBTPS2, MC1R, MC5R, MCAM, MCHR2 (PMID 27901495)
- MCL1, MCM5, MCM6, MCRIP2, MCTP2, MCU, MDFIC, MDP1, ME3, MED12, MED12L, MED31, MED4, MEGF8, MEIG1, MEIOB, MEIS3P1, MEP1A, MEPE, MESP2, METAP1, METTL14, METTL22, METTL24, METTL26, MEX3D, MFNG, MFRP, MFSD2A, MFSD8, MGAM, MGRN1, MGST1, MGST2, MICAL1, MICU3, MIEF1, MIEN1, MIF4GD, MIR106A, MIR1179, MIR1197, MIR1205, MIR1228, MIR124-1, MIR124-3, MIR1252, MIR1253, MIR125A, MIR1260A, MIR1266, MIR1275, MIR1283-1, MIR1295A, MIR1297, MIR1304, MIR1306, MIR130A, MIR130B, MIR1323, MIR135A2, MIR142, MIR146B, MIR1470, MIR1471, MIR148A, MIR150, MIR152, MIR154, MIR181C, MIR187, MIR190A, MIR194-2, MIR212, MIR223, MIR23A, MIR24-2, MIR299, MIR300, MIR302D, MIR31HG, MIR320B1, MIR329-2, MIR330, MIR34B, MIR376B, MIR379, MIR382, MIR410, MIR412, MIR429, MIR449B, MIR450A1, MIR451A, MIR455, MIR487B, MIR492, MIR494, MIR499A, MIR512-1, MIR516B1, MIR517A, MIR519E, MIR520G, MIR521-2, MIR526A1, MIR541, MIR548F1, MIR548H3, MIR548I1, MIR548I4, MIR548Q, MIR549A, MIR557, MIR559, MIR563, MIR564, MIR570, MIR585, MIR592, MIR600HG, MIR602, MIR618, MIR637, MIR642A, MIR651, MIR654, MIR656, MIR665, MIR708, MIR7-3HG, MIR770, MIR802, MIR941-1, MIRLET7C, MITF, MKX, MLANA, MLF1, MLNR, MLPH, MMADHC, MMD2, MME, MMP16, MMP17, MMP25, MMP9, MN1, MOB4 (PMID 27901495)
- MOCOS, MOCS2, MOGAT1, MORC3, MOSPD3, MPC1, MPDU1, MPEG1, MPL, MPO, MPP3, MPP4, MPPED1, MPPED2, MRC2, MRGPRF, MRGPRX1, MRGPRX2, MROH2B, MRPL11, MRPL16, MRPL24, MRPL33, MRPL45, MRPS18C, MRPS21, MS4A1, MS4A12, MS4A13, MS4A14, MS4A2, MS4A3, MS4A4A, MS4A6E, MS4A7, MSH4, MSI1, MSN, MST1L, MSTN, MT1A, MT1B, MTA1, MTA3, MTARC1, MTARC2, MTCH1, MTCH2, MTCL2, MTCP1, MTERF2, MTG1, MTHFD1, MTHFD2, MTMR3, MTMR6, MTMR8, MTNR1A, MTNR1B, MTR, MTUS1, MTX1, MUC16, MUC4, BLOC1S5, MUTYH, MVB12B, MXD4, MYBPH, MYBPHL, MYCBP, MYCBPAP, MYCN, MYCNOS, MYCT1, MYH14, MYH6, MYL2, MYL7, MYLIP, MYLK, MYO15A, MYO1D, MYO1H, MYO5B, MYO6, MYO7A, MYO7B, MYOD1, MYPOP, MYRF, MYRIP, N4BP2, NAA35, NADSYN1, NAGPA, NAGS, NALF1, NANOS1, NANOS3, NAP1L5, NAPEPLD, NARF, NARS1, NAT14, ASPNAT, NBEAL2, NBL1, NBPF7P, NBR1, NCAPH, NCAPH2, NCK1, NCKAP1L, NCOA7, NCOR1, NCR3LG1, NDN, NSMCE3, NDRG3, NDRG4, NDST1, NDUFA1, NDUFAF3, NDUFAF6, NDUFB10, NDUFB8, NDUFS2, NDUFV1, NECAB3, NECAP2, NECTIN2, NEFL, NEIL2, NEK2, NEK5, NES, NET1, NETO1, NEUROD4, NEUROG3, NF1P1, NFATC1, NFATC3, NFYB, NGDN, NGF, NGFR, NHEG1, NHP2 (PMID 27901495)
- NHSL1, NICOL1, NID1, NIM1K, NINL, NIPA2, NIPSNAP2, NKAIN2, NKAIN4, NKD2, NKX2-2, NKX2-3, NKX2-6, NKX6-2, NLGN4X, NLRC5, NLRP10, NLRP13, NME2, NME3, NME4, NME5, NMNAT2, NMUR2, NOD1, NOL3, NOL4, NOM1, NOP16, NOS1, NOTCH2, NOTCH4, NOVA2, NPAP1, NPAS3, NPAS4, NPB, NPBWR2, NPFF, NPFFR2, NPHP1, NPPA, NPPC, NPR3, NPTX1, NPTX2, NPY1R, NPY2R, NPY6RP, NR1H2, NR2C2AP, NR2E1, NR2F1, NR2F2, NR3C2, NRAP, NREP, NRG1, NRG2, NRN1L, NRROS, NRXN1, NSRP1, NSUN5, NT5C, NT5DC2, NTN5, NTNG2, NTRK2, NTRK3, NTSR1, NTSR2, NUCB2, NUDT16L2P, NUDT3, NUDT6, NUDT8, NUFIP1, NUMBL, NUP188, NUP43, NUP54, NXNL1, NXNL2, NXPH4, OACYLP, OAZ3, OCEL1, OCM, OCM2, ODC1, ODF2L, OGG1, OLFM2, OLFM4, OLFML2A, OMA1, ONECUT3, OOEP, OOSP2, OPALIN, OPLAH, OPN4, OPN5, OPRK1, OPTC, OR10A2, OR10A3, OR10A6, OR10C1, OR10G2, OR10G4, OR10G7, OR10H1, OR10H3, OR10J1, OR10J5, OR10S1, OR10V1, OR10Z1, OR11G2, OR11H12, OR13J1, OR1G1, OR1J4, OR1M1, OR1S1, OR2A5, OR2AG2, OR2D3, OR2H1, OR2H2, OR2J2, OR4C12, OR4C45, OR4D2, OR4M1, OR4M2, OR4N3P, OR51I2, OR52E2, OR52I1, OR52K1, OR52K2, OR52M1, OR52N5, OR5B12, OR5B17, OR5B21, OR5B3 (PMID 27901495)

Compound: Benzo(a)pyrene (MeSH D001564)
